MNXR143727: UDP-alpha-D-glucose:2'-deamino-2'-hydroxyneamine alpha-D-glucosyltransferase

Reaction: UDP (MNXM1102128) + H(+) (MNXM1) + kanamycin D (MNXM98560) = UDP-alpha-D-glucose (MNXM1364019) + 2'-deamino-2'-hydroxyneamine (MNXM97096)
Mass and charge balanced.
Compounds:
- UDP (MNXM1102128; chebi:58223), C9H11N2O12P2, charge -3, SMILES O=C1C=CN([C@@H]2O[C@H](COP(=O)([O-])OP(=O)([O-])[O-])[C@@H](O)[C@H]2O)C(=O)N1
- H(+) (MNXM1; mnx:PROTON), H, charge 1, SMILES [H+]
- kanamycin D (MNXM98560; chebi:72947), C18H38N3O12, charge 3, SMILES [NH3+]C[C@H]1O[C@H](O[C@H]2[C@H](O)[C@@H](O[C@H]3O[C@H](CO)[C@@H](O)[C@H](O)[C@H]3O)[C@H]([NH3+])C[C@@H]2[NH3+])[C@H](O)[C@@H](O)[C@@H]1O
- UDP-alpha-D-glucose (MNXM1364019; chebi:58885), C15H22N2O17P2, charge -2, SMILES O=C1C=CN([C@@H]2O[C@H](COP(=O)([O-])OP(=O)([O-])O[C@H]3O[C@H](CO)[C@@H](O)[C@H](O)[C@H]3O)[C@@H](O)[C@H]2O)C(=O)N1
- 2'-deamino-2'-hydroxyneamine (MNXM97096; chebi:67213), C12H28N3O7, charge 3, SMILES [NH3+]C[C@H]1O[C@H](O[C@H]2[C@H](O)[C@@H](O)[C@H]([NH3+])C[C@@H]2[NH3+])[C@H](O)[C@@H](O)[C@@H]1O
EC numbers: 2.4.1.-; 2.4.1.301 (2'-deamino-2'-hydroxyneamine 1-alpha-D-kanosaminyltransferase)

The same reaction in each source database:
- KEGG R11271 (UDP-alpha-D-glucose:2'-deamino-2'-hydroxyneamine alpha-D-glucosyltransferase): UDP-glucose + 2'-Deamino-2'-hydroxyneamine <=> UDP + Kanamycin D
- MetaCyc RXN-13148: UDP-alpha-D-glucose + 2'-deamino-2'-hydroxyneamine => kanamycin D + UDP + H+
- Rhea 35919: 2'-deamino-2'-hydroxyneamine + UDP-alpha-D-glucose = kanamycin D + UDP + H(+)
- ModelSEED rxn23421 (2'-deamino-2'-hydroxyneamine glucosyltransferase; RXN-13148.c): UDP-glucose + 2'-deamino-2'-hydroxyneamine = UDP + kanamycin D
